Pathway: protein lipoylation via endogenous pathway
Organism: Bordetella pertussis (strain Tohama I / ATCC BAA-589 / NCTC 13251)

Class: Protein modification

Sub-pathway: protein N(6)-(lipoyl)lysine from octanoyl-[acyl-carrier-protein]
Step 1 of 2: Octanoyltransferase, gene lipB (BP0105), UniProt Q7W0K9, EC 2.3.1.181
  octanoyl-[ACP] + L-lysyl-[protein] = N(6)-octanoyl-L-lysyl-[protein] + holo-[ACP] + H(+) [RHEA:17665]
  Location: Cytoplasm
  Evidence for the pathway: by sequence model
Step 2 of 2: Lipoyl synthase, gene lipA (BP0106), UniProt Q7W0K8, EC 2.8.1.8
  [[Fe-S] cluster scaffold protein carrying a second [4Fe-4S](2+) cluster] + N(6)-octanoyl-L-lysyl-[protein] + 2 oxidized [2Fe-2S]-[ferredoxin] + 2 S-adenosyl-L-methionine + 4 H(+) = [[Fe-S] cluster scaffold protein] + N(6)-[(R)-dihydrolipoyl]-L-lysyl-[protein] + 4 Fe(3+) + 2 hydrogen sulfide + 2 5'-deoxyadenosine + 2 L-methionine + 2 reduced [2Fe-2S]-[ferredoxin] [RHEA:16585]
  Cofactors: [4Fe-4S] cluster
  Location: Cytoplasm
  Evidence for the pathway: by sequence model
